Drug: Imidapril (INN)
KEGG drug D08068
Also called: Hipertene (TN)

## Properties
Formula: C20H27N3O6
Exact mass: 405.1900
Mol weight: 405.44

## Efficacy
Antihypertensive, Angiotensin-converting enzyme inhibitor

## Targets
ACE (CD143)

## Pathways of the targets
Renin-angiotensin system (hsa04614)

## Class
Cardiovascular agent
DG01925  Renin-angiotensin system inhibitor
DG01501  Angiotensin-converting enzyme inhibitor
DG03231  Antihypertensive
DG01501  Angiotensin-converting enzyme inhibitor

## Classification
Anatomical Therapeutic Chemical (ATC) classification > C CARDIOVASCULAR SYSTEM > C09 AGENTS ACTING ON THE RENIN-ANGIOTENSIN SYSTEM > C09A ACE INHIBITORS, PLAIN > C09AA ACE inhibitors, plain > C09AA16 Imidapril
Drug groups > Cardiovascular agent > DG01925  Renin-angiotensin system inhibitor > DG01501  Angiotensin-converting enzyme inhibitor > DG00347  Imidapril
Drug groups > Cardiovascular agent > DG03231  Antihypertensive > DG01501  Angiotensin-converting enzyme inhibitor > DG00347  Imidapril
Target-based classification of drugs > Peptidases and inhibitors > Metallo peptidases > Family M2 > ACE (CD143)
Prodrugs [br08324.html]

## Comment
Active form of prodrug: Imidaprilat
ATC code: C09AA16
Chemical structure group: DG00347
Product (DG00347): D01549<JP>

## Cross-references
CAS: 89371-37-9
PubChem: 96024759
ChEBI: 135654
LigandBox: D08068
